EC 2.4.99.17: S-adenosylmethionine:tRNA ribosyltransferase-isomerase (part 2 of 2)

Other names: queuosine biosynthesis protein QueA
Class: Transferases (EC 2.-.-.-) > Glycosyltransferases (EC 2.4.-.-) > Transferring other glycosyl groups (EC 2.4.99.-)
Reaction catalysed:
- 7-aminomethyl-7-carbaguanosine(34) in tRNA + S-adenosyl-L-methionine = epoxyqueuosine(34) in tRNA + adenine + L-methionine + 2 H(+)
Rhea reactions: 7-aminomethyl-7-carbaguanosine(34) in tRNA + S-adenosyl-L-methionine = epoxyqueuosine(34) in tRNA + adenine + L-methionine + 2 H(+) (RHEA:32155)
Comments:
- The reaction is a combined transfer and isomerization of the ribose moiety of S-adenosyl-L-methionine to the modified guanosine base in the wobble position in tRNAs specific for Tyr, His, Asp or Asn.
- It is part of the queuosine biosynthesis pathway.
Pathways recorded on its proteins:
- tRNA modification; tRNA-queuosine biosynthesis (536)

- Legionella pneumophila (strain Corby): queA (A5IDI6)
- Legionella pneumophila (strain Lens): queA (Q5WV37)
- Legionella pneumophila (strain Paris): queA (Q5X3P9)
- Legionella pneumophila subsp. pneumophila (strain Philadelphia 1 / ATCC 33152 / DSM 7513): queA (Q5ZU04)
- Levilactobacillus brevis (strain ATCC 367 / BCRC 12310 / CIP 105137 / JCM 1170 / LMG 11437 / NCIMB 947 / NCTC 947) (Lactobacillus brevis): queA (Q03R37)
- Listeria innocua serovar 6a (strain ATCC BAA-680 / CLIP 11262): queA (Q92BI3)
- Listeria monocytogenes serotype 4a (strain HCC23): queA (B8DHL7)
- Listeria monocytogenes serotype 4b (strain CLIP80459): queA (C1KVH8)
- Listeria monocytogenes serotype 4b (strain F2365): queA (Q71ZD9)
- Listeria monocytogenes serovar 1/2a (strain ATCC BAA-679 / EGD-e): queA (Q8Y6Z9)
- Listeria welshimeri serovar 6b (strain ATCC 35897 / DSM 20650 / CCUG 15529 / CIP 8149 / NCTC 11857 / SLCC 5334 / V8): queA (A0AIY0)
- Lysinibacillus sphaericus (strain C3-41): queA (B1HVA2)
- Macrococcoides caseolyticum (strain JCSC5402) (Macrococcus caseolyticus): queA (B9E717)
- Magnetococcus marinus (strain ATCC BAA-1437 / JCM 17883 / MC-1): queA (A0L579)
- Mannheimia succiniciproducens (strain KCTC 0769BP / MBEL55E): queA (Q65S95)
- Maricaulis maris (strain MCS10) (Caulobacter maris): queA (Q0ANH8)
- Marinobacter nauticus (strain ATCC 700491 / DSM 11845 / VT8) (Marinobacter aquaeolei): queA (A1TZN6)
- Marinomonas sp. (strain MWYL1): queA (A6VYN2)
- Mesorhizobium japonicum (strain LMG 29417 / CECT 9101 / MAFF 303099) (Mesorhizobium loti (strain MAFF 303099)): queA (Q98M55)
- Methylobacterium radiotolerans (strain ATCC 27329 / DSM 1819 / JCM 2831 / NBRC 15690 / NCIMB 10815 / 0-1): queA (B1M584)
- Methylobacterium sp. (strain 4-46): queA (B0U9V5)
- Methylocella silvestris (strain DSM 15510 / CIP 108128 / LMG 27833 / NCIMB 13906 / BL2): queA (B8EIV1)
- Methylococcus capsulatus (strain ATCC 33009 / NCIMB 11132 / Bath): queA (Q60AZ8)
- Methylorubrum extorquens (strain CM4 / NCIMB 13688) (Methylobacterium extorquens): queA (B7KTS1)
- Methylorubrum extorquens (strain PA1) (Methylobacterium extorquens): queA (A9VX03)
- Methylorubrum populi (strain ATCC BAA-705 / NCIMB 13946 / BJ001) (Methylobacterium populi): queA (B1ZIL2)
- Moorella thermoacetica (strain ATCC 39073 / JCM 9320): queA (Q2RHU2)
- Natranaerobius thermophilus (strain ATCC BAA-1301 / DSM 18059 / JW/NM-WN-LF): queA (B2A5L1)
- Neisseria gonorrhoeae (strain ATCC 700825 / FA 1090): queA (Q5FAH3)
- Neisseria meningitidis serogroup A / serotype 4A (strain DSM 15465 / Z2491): queA (Q9JW05)
- Neisseria meningitidis serogroup B (strain ATCC BAA-335 / MC58): queA (Q9JXW4)
- Neisseria meningitidis serogroup C (strain 053442): queA (A9M1H2)
- Nitratidesulfovibrio vulgaris (strain ATCC 29579 / DSM 644 / CCUG 34227 / NCIMB 8303 / VKM B-1760 / Hildenborough) (Desulfovibrio vulgaris): queA (Q725S3)
- Nitratidesulfovibrio vulgaris (strain DP4) (Desulfovibrio vulgaris): queA (A1V9F1)
- Nitratiruptor sp. (strain SB155-2): queA (A6Q446)
- Nitrobacter winogradskyi (strain ATCC 25391 / DSM 10237 / CIP 104748 / NCIMB 11846 / Nb-255): queA (Q3SRN4)
- Nitrosococcus oceani (strain ATCC 19707 / BCRC 17464 / JCM 30415 / NCIMB 11848 / C-107): queA (Q3JAM9)
- Nitrosomonas europaea (strain ATCC 19718 / CIP 103999 / KCTC 2705 / NBRC 14298): queA (Q82VF1)
- Nitrosomonas eutropha (strain DSM 101675 / C91 / Nm57): queA (Q0AG56)
- Nitrosospira multiformis (strain ATCC 25196 / NCIMB 11849 / C 71): queA (Q2Y6A2)
- Nostoc sp. (strain PCC 7120 / SAG 25.82 / UTEX 2576): queA (Q8YW18)
- Novosphingobium aromaticivorans (strain ATCC 700278 / DSM 12444 / CCUG 56034 / CIP 105152 / NBRC 16084 / F199): queA (Q2G636)
- Oceanobacillus iheyensis (strain DSM 14371 / CIP 107618 / JCM 11309 / KCTC 3954 / HTE831): queA (Q8EPQ8)
- Oleidesulfovibrio alaskensis (strain ATCC BAA-1058 / DSM 17464 / G20) (Desulfovibrio alaskensis): queA (Q317N3)
- Parabacteroides distasonis (strain ATCC 8503 / DSM 20701 / CIP 104284 / JCM 5825 / NCTC 11152): queA (A6LEL6)
- Paraburkholderia phymatum (strain DSM 17167 / CIP 108236 / LMG 21445 / STM815) (Burkholderia phymatum): queA (B2JGG8)
- Paraburkholderia phytofirmans (strain DSM 17436 / LMG 22146 / PsJN) (Burkholderia phytofirmans): queA (B2SX83)
- Paraburkholderia xenovorans (strain LB400): queA (Q145H9)
- Parasynechococcus marenigrum (strain WH8102): queA (Q7U8E8)
- Parvibaculum lavamentivorans (strain DS-1 / DSM 13023 / NCIMB 13966): queA (A7HXM7)
- Pasteurella multocida (strain Pm70): queA (P57832)
- Pectobacterium atrosepticum (strain SCRI 1043 / ATCC BAA-672) (Erwinia carotovora subsp. atroseptica): queA (Q6D856)
- Pectobacterium carotovorum subsp. carotovorum (strain PC1): queA (C6DB25)
- Pediococcus pentosaceus (strain ATCC 25745 / CCUG 21536 / LMG 10740 / 183-1w): queA (Q03ER1)
- Pelobacter propionicus (strain DSM 2379 / NBRC 103807 / OttBd1): queA (A1APZ3)
- Pelodictyon phaeoclathratiforme (strain DSM 5477 / BU-1): queA (B4SEZ1)
- Pelotomaculum thermopropionicum (strain DSM 13744 / JCM 10971 / SI): queA (A5D3G5)
- Phenylobacterium zucineum (strain HLK1): queA (B4R9Q3)
- Phocaeicola vulgatus (strain ATCC 8482 / DSM 1447 / JCM 5826 / CCUG 4940 / NBRC 14291 / NCTC 11154) (Bacteroides vulgatus): queA (A6KZK0)
- Photobacterium profundum (strain SS9): queA (Q6LU70)
- Photorhabdus laumondii subsp. laumondii (strain DSM 15139 / CIP 105565 / TT01) (Photorhabdus luminescens subsp. laumondii): queA (Q7N0I3)
- Polynucleobacter asymbioticus (strain DSM 18221 / CIP 109841 / QLW-P1DMWA-1) (Polynucleobacter necessarius subsp. asymbioticus): queA (A4SZT7)
- Polynucleobacter necessarius subsp. necessarius (strain STIR1): queA (B1XRV8)
- Prochlorococcus marinus (strain AS9601): queA (A2BPN3)
- Prochlorococcus marinus (strain MIT 9211): queA (A9BE25)
- Prochlorococcus marinus (strain MIT 9215): queA (A8G3B7)
- Prochlorococcus marinus (strain MIT 9301): queA (A3PBC3)
- Prochlorococcus marinus (strain MIT 9303): queA (A2CBJ6)
- Prochlorococcus marinus (strain MIT 9312): queA (Q31CD3)
- Prochlorococcus marinus (strain MIT 9313): queA (Q7V8V2)
- Prochlorococcus marinus (strain MIT 9515): queA (A2BV65)
- Prochlorococcus marinus (strain NATL1A): queA (A2C0L1)
- Prochlorococcus marinus (strain NATL2A): queA (Q46H06)
- Prochlorococcus marinus (strain SARG / CCMP1375 / SS120): queA (Q7VDH4)
- Prochlorococcus marinus subsp. pastoris (strain CCMP1986 / NIES-2087 / MED4): queA (Q7V2R3)
- Proteus mirabilis (strain HI4320): queA (B4EU12)
- Pseudoalteromonas atlantica (strain T6c / ATCC BAA-1087): queA (Q15WI5)
- Pseudoalteromonas translucida (strain TAC 125): queA (Q3ILB9)
- Pseudomonas aeruginosa (strain ATCC 15692 / DSM 22644 / CIP 104116 / JCM 14847 / LMG 12228 / 1C / PRS 101 / PAO1): queA (Q9HXH8)
- Pseudomonas aeruginosa (strain LESB58): queA (B7UVU3)
- Pseudomonas aeruginosa (strain UCBPP-PA14): queA (Q02RX8)
- Pseudomonas entomophila (strain DSM 28517 / CCUG 61470 / CECT 7985 / L48): queA (Q1IEK2)
- Pseudomonas fluorescens (strain ATCC BAA-477 / NRRL B-23932 / Pf-5): queA (Q4K6S8)
- Pseudomonas fluorescens (strain Pf0-1): queA (Q3K795)
- Pseudomonas fluorescens (strain SBW25): queA (C3K1N5)
- Pseudomonas paraeruginosa (strain DSM 24068 / PA7) (Pseudomonas aeruginosa (strain PA7)): queA (A6V0T8)
- Pseudomonas putida (strain ATCC 47054 / DSM 6125 / CFBP 8728 / NCIMB 11950 / KT2440): queA (Q88PL8)
- Pseudomonas putida (strain ATCC 700007 / DSM 6899 / JCM 31910 / BCRC 17059 / LMG 24140 / F1): queA (A5VYR4)
- Pseudomonas putida (strain GB-1): queA (B0KPG6)
- Pseudomonas putida (strain W619): queA (B1JDS3)
- Pseudomonas savastanoi pv. phaseolicola (strain 1448A / Race 6) (Pseudomonas syringae pv. phaseolicola (strain 1448A / Race 6)): queA (Q48M15)
- Pseudomonas syringae pv. syringae (strain B728a): queA (Q9L6W2)
- Pseudomonas syringae pv. tomato (strain ATCC BAA-871 / DC3000): queA (Q9L6W9)
- Psychrobacter arcticus (strain DSM 17307 / VKM B-2377 / 273-4): queA (Q4FRV6)
- Psychrobacter cryohalolentis (strain ATCC BAA-1226 / DSM 17306 / VKM B-2378 / K5): queA (Q1QAG2)
- Psychrobacter sp. (strain PRwf-1): queA (A5WGS3)
- Ralstonia nicotianae (strain ATCC BAA-1114 / GMI1000) (Ralstonia solanacearum): queA (Q8XVW5)
- Ralstonia pickettii (strain 12J): queA (B2UC74)
- Rhizobium etli (strain ATCC 51251 / DSM 11541 / JCM 21823 / NBRC 15573 / CFN 42): queA (Q2K8D6)
- Rhizobium etli (strain CIAT 652): queA (B3PZR1)
- Rhizobium johnstonii (strain DSM 114642 / LMG 32736 / 3841) (Rhizobium leguminosarum bv. viciae): queA (Q1MGM3)
- Rhizobium leguminosarum bv. trifolii (strain WSM2304): queA (B5ZPR8)
- Rhizobium meliloti (strain 1021) (Ensifer meliloti) (Sinorhizobium meliloti): queA (Q92PY5)
- Rhizobium rhizogenes (strain K84 / ATCC BAA-868) (Agrobacterium radiobacter): queA (B9JFA8)
- Rhizorhabdus wittichii (strain DSM 6014 / CCUG 31198 / JCM 15750 / NBRC 105917 / EY 4224 / RW1) (Sphingomonas wittichii): queA (A5V282)
- Rhodopseudomonas palustris (strain ATCC BAA-98 / CGA009): queA (Q6N6L0)
- Rhodopseudomonas palustris (strain BisA53): queA (Q07MX7)
- Rhodopseudomonas palustris (strain BisB5): queA (Q137A8)
- Rhodopseudomonas palustris (strain TIE-1): queA (B3QIN0)
- Rhodospirillum rubrum (strain ATCC 11170 / ATH 1.1.1 / DSM 467 / LMG 4362 / NCIMB 8255 / S1): queA (Q2RXQ9)
- Rickettsia africae (strain ESF-5): queA (C3PMQ3)
- Rickettsia akari (strain Hartford): queA (A8GMK3)
- Rickettsia bellii (strain OSU 85-389): queA (A8GVG9)
- Rickettsia bellii (strain RML369-C): queA (Q1RI29)
- Rickettsia canadensis (strain McKiel): queA (A8EXV6)
- Rickettsia conorii (strain ATCC VR-613 / Malish 7): queA (Q92IY7)
- Rickettsia felis (strain ATCC VR-1525 / URRWXCal2) (Rickettsia azadi): queA (Q4UMM7)
- Rickettsia peacockii (strain Rustic): queA (C4K0Y4)
- Rickettsia prowazekii (strain Madrid E): queA (Q9ZDV6)
- Rickettsia rickettsii (strain Iowa): queA (B0BWL5)
- Rickettsia rickettsii (strain Sheila Smith): queA (A8GR69)
- Rickettsia typhi (strain ATCC VR-144 / Wilmington): queA (Q68XF6)
- Roseobacter denitrificans (strain ATCC 33942 / OCh 114) (Erythrobacter sp. (strain OCh 114)) (Roseobacter denitrificans): queA (Q164S6)
- Rubrobacter xylanophilus (strain DSM 9941 / JCM 11954 / NBRC 16129 / PRD-1): queA (Q1AWD5)
- Ruegeria pomeroyi (strain ATCC 700808 / DSM 15171 / DSS-3) (Silicibacter pomeroyi): queA (Q5LRA3)
- Ruegeria sp. (strain TM1040) (Silicibacter sp.): queA (Q1GHP0)
- Saccharophagus degradans (strain 2-40 / ATCC 43961 / DSM 17024): queA (Q21KW2)
- Salmonella agona (strain SL483): queA (B5EWT8)
- Salmonella arizonae (strain ATCC BAA-731 / CDC346-86 / RSK2980): queA (A9MM58)
- Salmonella choleraesuis (strain SC-B67): queA (Q57SF9)
- Salmonella dublin (strain CT_02021853): queA (B5FKQ9)
- Salmonella enteritidis PT4 (strain P125109): queA (B5QTF3)
- Salmonella gallinarum (strain 287/91 / NCTC 13346): queA (B5R6Q6)
- Salmonella heidelberg (strain SL476): queA (B4T8P4)
- Salmonella newport (strain SL254): queA (B4SWP5)
- Salmonella paratyphi A (strain AKU_12601): queA (B5BDC9)
- Salmonella paratyphi A (strain ATCC 9150 / SARB42): queA (Q5PFT5)
- Salmonella paratyphi B (strain ATCC BAA-1250 / SPB7): queA (A9MX31)
- Salmonella paratyphi C (strain RKS4594): queA (C0Q7S8)
- Salmonella schwarzengrund (strain CVM19633): queA (B4TZH8)
- Salmonella typhi: queA (Q8Z8Y1)
- Salmonella typhimurium (strain LT2 / SGSC1412 / ATCC 700720): queA (Q8ZRD9)
- Serratia proteamaculans (strain 568): queA (A8GAM4)
- Shewanella amazonensis (strain ATCC BAA-1098 / SB2B): queA (A1S7P3)
- Shewanella baltica (strain OS155 / ATCC BAA-1091): queA (A3D6B2)
- Shewanella baltica (strain OS185): queA (A6WQ53)
- Shewanella baltica (strain OS195): queA (A9KUN1)
- Shewanella baltica (strain OS223): queA (B8EDJ6)
- Shewanella denitrificans (strain OS217 / ATCC BAA-1090 / DSM 15013): queA (Q12PE0)
- Shewanella frigidimarina (strain NCIMB 400): queA (Q07ZM1)
- Shewanella halifaxensis (strain HAW-EB4): queA (B0TND3)
- Shewanella loihica (strain ATCC BAA-1088 / PV-4): queA (A3QFF6)
- Shewanella oneidensis (strain ATCC 700550 / JCM 31522 / CIP 106686 / LMG 19005 / NCIMB 14063 / MR-1): queA (Q8ECM2)
- Shewanella pealeana (strain ATCC 700345 / ANG-SQ1): queA (A8H2K7)
- Shewanella piezotolerans (strain WP3 / JCM 13877): queA (B8CLC4)
- Shewanella putrefaciens (strain CN-32 / ATCC BAA-453): queA (A4Y8C3)
- Shewanella sp. (strain ANA-3): queA (A0KV49)
- Shewanella sp. (strain MR-4): queA (Q0HKF8)
- Shewanella sp. (strain MR-7): queA (Q0HWR0)
- Shewanella sp. (strain W3-18-1): queA (A1RI66)
- Shewanella woodyi (strain ATCC 51908 / MS32): queA (B1KNG3)
- Shigella boydii serotype 18 (strain CDC 3083-94 / BS512): queA (B2U4K6)
- Shigella boydii serotype 4 (strain Sb227): queA (Q325J6)
- Shigella dysenteriae serotype 1 (strain Sd197): queA (Q32JF9)
- Shigella flexneri: queA (P0A7G1)
- Shigella flexneri serotype 5b (strain 8401): queA (Q0T7I4)
- Shigella sonnei (strain Ss046): queA (Q3Z504)
- Shouchella clausii (strain KSM-K16) (Alkalihalobacillus clausii): queA (Q5WHR3)
- Sinorhizobium medicae (strain WSM419) (Ensifer medicae): queA (A6U8Y7)
- Sodalis glossinidius (strain morsitans): queA (Q2NVA5)
- Solibacter usitatus (strain Ellin6076): queA (Q01SU0)
- Sorangium cellulosum (strain So ce56) (Polyangium cellulosum (strain So ce56)): queA (A9FI02)
- Sphingopyxis alaskensis (strain DSM 13593 / LMG 18877 / RB2256) (Sphingomonas alaskensis): queA (Q1GR22)
- Staphylococcus aureus (strain COL): queA (Q5HFC3)
- Staphylococcus aureus (strain JH1): queA (A6U2A8)
- Staphylococcus aureus (strain JH9): queA (A5ITG4)
- Staphylococcus aureus (strain MRSA252): queA (Q6GG64)
- Staphylococcus aureus (strain MSSA476): queA (Q6G8S9)
- Staphylococcus aureus (strain MW2): queA (P65952)
- Staphylococcus aureus (strain Mu3 / ATCC 700698): queA (A7X356)
- Staphylococcus aureus (strain Mu50 / ATCC 700699): queA (P65950)
- Staphylococcus aureus (strain N315): queA (P65951)
- Staphylococcus aureus (strain NCTC 8325 / PS 47): queA (Q2FXT5)
- Staphylococcus aureus (strain Newman): queA (A6QHI2)
- Staphylococcus aureus (strain USA300 / TCH1516): queA (A8Z2G8)
- Staphylococcus aureus (strain USA300): queA (Q2FG87)
- Staphylococcus aureus (strain bovine RF122 / ET3-1): queA (Q2YT90)
- Staphylococcus epidermidis (strain ATCC 12228 / FDA PCI 1200): queA (Q8CS92)
- Staphylococcus epidermidis (strain ATCC 35984 / DSM 28319 / BCRC 17069 / CCUG 31568 / BM 3577 / RP62A): queA (Q5HNR1)
- Staphylococcus haemolyticus (strain JCSC1435): queA (Q4L6Y5)
- Staphylococcus saprophyticus subsp. saprophyticus (strain ATCC 15305 / DSM 20229 / NCIMB 8711 / NCTC 7292 / S-41): queA (Q49Y78)
- Stenotrophomonas maltophilia (strain R551-3): queA (B4SSS0)
- Streptococcus agalactiae serotype III (strain NEM316): queA (Q8E611)
- Streptococcus agalactiae serotype Ia (strain ATCC 27591 / A909 / CDC SS700): queA (Q3K1Q9)
- Streptococcus agalactiae serotype V (strain ATCC BAA-611 / 2603 V/R): queA (Q8E0D7)
- Streptococcus gordonii (strain Challis / ATCC 35105 / BCRC 15272 / CH1 / DL1 / V288): queA (A8AYK5)
- Streptococcus mutans serotype c (strain ATCC 700610 / UA159): queA (Q8DV72)
- Streptococcus pneumoniae (strain ATCC BAA-255 / R6): queA (Q8DPA0)
- Streptococcus pneumoniae (strain Hungary19A-6): queA (B1ICL6)
- Streptococcus pneumoniae serotype 19F (strain G54): queA (B5E5S4)
- Streptococcus pneumoniae serotype 2 (strain D39 / NCTC 7466): queA (Q04JT4)
- Streptococcus pneumoniae serotype 4 (strain ATCC BAA-334 / TIGR4): queA (Q97Q15)
- Streptococcus pyogenes serotype M1: queA (Q99Z49)
- Streptococcus pyogenes serotype M12 (strain MGAS2096): queA (Q1JB00)
- Streptococcus pyogenes serotype M12 (strain MGAS9429): queA (Q1JL45)
- Streptococcus pyogenes serotype M18 (strain MGAS8232): queA (Q8P0D9)
- Streptococcus pyogenes serotype M2 (strain MGAS10270): queA (Q1JG69)
- Streptococcus pyogenes serotype M28 (strain MGAS6180): queA (Q48SR6)
- Streptococcus pyogenes serotype M3 (strain ATCC BAA-595 / MGAS315): queA (P0DD76)
- Streptococcus pyogenes serotype M3 (strain SSI-1): queA (P0DD77)
- Streptococcus pyogenes serotype M4 (strain MGAS10750): queA (Q1J5Y6)
- Streptococcus pyogenes serotype M49 (strain NZ131): queA (B5XM46)
- Streptococcus pyogenes serotype M5 (strain Manfredo): queA (A2RDX5)
- Streptococcus pyogenes serotype M6 (strain ATCC BAA-946 / MGAS10394): queA (Q5XBG3)
- Streptococcus sanguinis (strain SK36): queA (A3CLX2)
- Streptococcus thermophilus (strain ATCC BAA-250 / LMG 18311): queA (Q5M5E8)
- Streptococcus thermophilus (strain ATCC BAA-491 / LMD-9): queA (Q03LS2)
- Streptococcus thermophilus (strain CNRZ 1066): queA (Q5M0W1)
- Sulfurihydrogenibium sp. (strain YO3AOP1): queA (B2V7F8)
- Sulfurimonas denitrificans (strain ATCC 33889 / DSM 1251) (Thiomicrospira denitrificans (strain ATCC 33889 / DSM 1251)): queA (Q30PZ7)
- Symbiobacterium thermophilum (strain DSM 24528 / JCM 14929 / IAM 14863 / T): queA (Q67Q93)
- Synechococcus elongatus (strain ATCC 33912 / PCC 7942 / FACHB-805) (Anacystis nidulans R2): queA (Q31KP1)
- Synechococcus sp. (strain ATCC 27144 / PCC 6301 / SAUG 1402/1) (Anacystis nidulans): queA (Q5N175)
- Synechococcus sp. (strain CC9311): queA (Q0ICI5)
- Synechococcus sp. (strain CC9605): queA (Q3AI33)
- Synechococcus sp. (strain CC9902): queA (Q3AZ46)
- Synechococcus sp. (strain RCC307): queA (A5GUY6)
- Synechococcus sp. (strain WH7803): queA (A5GJ95)
- Synechocystis sp. (strain ATCC 27184 / PCC 6803 / Kazusa): queA (Q55850)
- Syntrophomonas wolfei subsp. wolfei (strain DSM 2245B / Goettingen): queA (Q0AX18)
- Syntrophotalea carbinolica (strain DSM 2380 / NBRC 103641 / GraBd1) (Pelobacter carbinolicus): queA (Q3A3C1)
- Syntrophus aciditrophicus (strain SB): queA (Q2LVG6)
- Thermoanaerobacter pseudethanolicus (strain ATCC 33223 / 39E) (Clostridium thermohydrosulfuricum): queA (B0K958)
- Thermoanaerobacter sp. (strain X514): queA (B0K0M0)
- Thermodesulfovibrio yellowstonii (strain ATCC 51303 / DSM 11347 / YP87): queA (B5YKE5)
- Thermosipho africanus (strain TCF52B): queA (B7IFB4)
- Thermosipho melanesiensis (strain DSM 12029 / CIP 104789 / BI429): queA (A6LJ38)
- Thermosynechococcus vestitus (strain NIES-2133 / IAM M-273 / BP-1): queA (Q8DKD7)
- Thermotoga maritima (strain ATCC 43589 / DSM 3109 / JCM 10099 / NBRC 100826 / MSB8): queA (Q9WZ44)
- Thermotoga petrophila (strain ATCC BAA-488 / DSM 13995 / JCM 10881 / RKU-1): queA (A5IJK0)
- Thermotoga sp. (strain RQ2): queA (B1L8S0)
- Thermus thermophilus (strain ATCC 27634 / DSM 579 / HB8): queA (Q5SMH0)
- Thermus thermophilus (strain ATCC BAA-163 / DSM 7039 / HB27): queA (Q72JS5)
- Thioalkalivibrio sulfidiphilus (strain HL-EbGR7): queA (B8GTQ5)
- Thiobacillus denitrificans (strain ATCC 25259 / T1): queA (Q3SH62)
- Tolumonas auensis (strain DSM 9187 / NBRC 110442 / TA 4): queA (C4L7L4)
- Treponema denticola (strain ATCC 35405 / DSM 14222 / CIP 103919 / JCM 8153 / KCTC 15104): queA (Q73JQ7)
- Trichlorobacter lovleyi (strain ATCC BAA-1151 / DSM 17278 / SZ) (Geobacter lovleyi): queA (B3E2S1)
- Trichormus variabilis (strain ATCC 29413 / PCC 7937) (Anabaena variabilis): queA (Q3M3N7)
- Vesicomyosocius okutanii subsp. Calyptogena okutanii (strain HA): queA (A5CXQ6)
- Vibrio atlanticus (strain LGP32) (Vibrio splendidus (strain Mel32)): queA (B7VJR7)
- Vibrio campbellii (strain ATCC BAA-1116): queA (A7MT82)
- Vibrio cholerae serotype O1 (strain ATCC 39315 / El Tor Inaba N16961): queA (Q9KTZ1)
- Vibrio cholerae serotype O1 (strain ATCC 39541 / Classical Ogawa 395 / O395): queA (A5F3H1)
- Vibrio cholerae serotype O1 (strain M66-2): queA (C3LSZ2)
- Vibrio parahaemolyticus serotype O3:K6 (strain RIMD 2210633): queA (Q87S37)
- Vibrio vulnificus (strain CMCP6): queA (Q8DEX9)
- Vibrio vulnificus (strain YJ016): queA (Q7MNH2)
- Xanthobacter versatilis: queA (A7IN97)
- Xanthomonas campestris pv. campestris (strain 8004): queA (Q4UVX3)
- Xanthomonas campestris pv. campestris (strain ATCC 33913 / DSM 3586 / NCPPB 528 / LMG 568 / P 25): queA (Q8P867)
- Xanthomonas campestris pv. campestris (strain B100): queA (B0RRR0)
- Xanthomonas citri pv. citri (strain 306): queA (Q8PJL6)
- Xanthomonas euvesicatoria pv. vesicatoria (strain 85-10) (Xanthomonas campestris pv. vesicatoria): queA (Q3BS36)
- Xanthomonas oryzae pv. oryzae (strain KACC10331 / KXO85): queA (Q5GZY2)
- Xylella fastidiosa (strain 9a5c): queA (Q9PDR5)
- Xylella fastidiosa (strain M12): queA (B0U6A9)
- Xylella fastidiosa (strain M23): queA (B2I961)
- Xylella fastidiosa (strain Temecula1 / ATCC 700964): queA (Q87DW7)
- Yersinia enterocolitica serotype O:8 / biotype 1B (strain NCTC 13174 / 8081): queA (A1JNT4)
- Yersinia pestis: queA (Q8ZC32)
- Yersinia pestis bv. Antiqua (strain Angola): queA (A9R352)
- Yersinia pseudotuberculosis serotype I (strain IP32953): queA (Q66DW6)
- Yersinia pseudotuberculosis serotype IB (strain PB1/+): queA (B2K6S5)
- Yersinia pseudotuberculosis serotype O:1b (strain IP 31758): queA (A7FLF6)
- Yersinia pseudotuberculosis serotype O:3 (strain YPIII): queA (B1JIF0)
- Zymomonas mobilis subsp. mobilis (strain ATCC 31821 / ZM4 / CP4): queA (Q5NP84)
